Activate, GABA-A receptor
Key event 1359, AOP-Wiki

Level of organisation: Molecular
Upstream events: Increase, GABA; Increased, RDX dose
Downstream events: Increased, intracellular chloride (Cl-)

Part of:
- Molecular events lead to epilepsy (AOP 215, as key event)